Pseudomonas aeruginosa PA14 (BioModels MODEL2205090001): Nicotinate and nicotinamide metabolism
Organism: Pseudomonas aeruginosa UCBPP-PA14
14 reactions and 17 genes.
The model assigns no subsystems; reactions are grouped by the KEGG pathway of their KEGG reaction, so a group may be only a fragment of its pathway.

1. L-aspartate oxidase, EC 1.4.3.16
   L-Aspartate + O2 → H+ + Hydrogen peroxide + Iminoaspartate  (cytosol)
   Genes: PA14_54450

2. Quinolinate synthase, EC 2.5.1.72
   Dihydroxyacetone phosphate + Iminoaspartate → 2 H2O + Phosphate + Quinolinate  (cytosol)
   Genes: PA14_51330

3. Nicotinate-nucleotide diphosphorylase (carboxylating), EC 2.4.2.19
   2 H+ + 5-Phospho-alpha-D-ribose 1-diphosphate + Quinolinate → CO2 + Nicotinate D-ribonucleotide + Diphosphate  (cytosol)
   Genes: PA14_58700

4. Nicotinate-nucleotide adenylyltransferase, EC 2.7.7.18, 2.7.7.1
   ATP + H+ + Nicotinate D-ribonucleotide ⇌ Deamino-NAD+ + Diphosphate  (cytosol)
   Genes: PA14_12020

5. Nicotinate-mononucleotide adenylyltransferase, EC 6.3.5.1, 6.3.1.5
   ATP + Deamino-NAD+ + L-Glutamine + H2O → AMP + L-Glutamate + H+ + NAD+ + Diphosphate  (cytosol)
   Genes: PA14_64980

6. NAD diphosphatase, EC 3.6.1.9, 3.6.1.22
   H2O + NAD+ → AMP + 2 H+ + NMN  (cytosol)
   Genes: PA14_40950

7. Nicotinamide ribonucleotide phosphohydrolase, EC 3.1.3.5, 3.1.3.-
   H2O + NMN → Phosphate + N Ribosylnicotinamide  (cytosol)
   Genes: PA14_17450 or PA14_68390

8. NMNATr, EC 2.7.7.18
   ATP + H+ + NMN ⇌ NAD+ + Diphosphate  (cytosol)
   Genes: PA14_12020

9. Nicotinamide-nucleotide amidase, EC 3.5.1.42
   H2O + NMN → Ammonium + Nicotinate D-ribonucleotide  (cytosol)
   Genes: PA14_17520 or PA14_36880

10. NAD kinase, EC 2.7.1.23
   ATP + NAD+ → ADP + H+ + NADP+  (cytosol)
   Genes: PA14_24220

11. NAD transhydrogenase, EC 1.6.1.3, 1.6.1.1, 1.6.1.2
   NAD+ + NADPH → NADH + NADP+  (cytosol)
   Genes: PA14_25390

12. NAD nucleosidase, EC 3.2.2.5, 3.2.2.6, 3.5.1.-
   H2O + NAD+ → ADPribose + H+ + Nicotinamide  (cytosol)
   Genes: PA14_48810 or PA14_49820

13. Nicotinamidase, EC 3.5.1.19, 3.5.1.-
   H2O + Nicotinamide → Nicotinate + Ammonium  (cytosol)
   Genes: PA14_64950

14. Nicotinic acid mononucleotide pyrophosphorylase, EC 6.3.4.21
   ATP + H2O + Nicotinate + 5-Phospho-alpha-D-ribose 1-diphosphate → ADP + Nicotinate D-ribonucleotide + Phosphate + Diphosphate  (cytosol)
   Genes: PA14_64960 or PA14_56900